Compound: [SoxY protein]-S-(2-sulfodisulfanyl)-L-cysteine
KEGG compound C21899

[Reactions]
  [SoxY protein]-S-(2-sulfodisulfanyl)-L-cysteine + H2O <=> [SoxY protein]-S-disulfanyl-L-cysteine + Sulfate (R12097, EC 3.1.6.20)
  [SoxY protein]-S-sulfanyl-L-cysteine + Thiosulfate + 2 Ferricytochrome c <=> [SoxY protein]-S-(2-sulfodisulfanyl)-L-cysteine + 2 Ferrocytochrome c + 2 H+ (R12164, EC 2.8.5.2)
